Mir878 (MGI:MGI:3718569)
Organism: Mus musculus
Type: Gene Ontology causal activity model

Annotated activities:
- Mir878 acts causally upstream of or within cellular response to leukemia inhibitory factor [expression pattern: PMID 20439489]
- Mir878 acts causally upstream of or within female sex differentiation [expression pattern: PMID 23946534]